indole-3-acetonitrile
Homo sapiens, Comparative Toxicogenomics Database, MeSH C016516

Effects on cell and tissue processes:
- [sodium arsenite affects heterocycle metabolic process] which results in decreased abundance of indole-3-acetonitrile, in Hep G2 Cells (PMID 38734222)
